Ligand: ofloxacin
Type: synthetic organic, approved drug

Targets:
1. DNA gyrase subunit A [gyrA] (inhibitor; pIC50 5.5; escherichia coli; PMID 11408214)
2. TAS2R9 [TAS2R9] (agonist; pEC50 3.7; human; PMID 19092995)